Type: protein
Organism: Homo sapiens

Curated causal relations that act on it:
- COL1A1 (Collagen alpha-1(I) chain) up-regulates the activity of [this protein] by binding.
  Evidence (PMID 17318226; Homo sapiens, HT-1080 cell): The Discoidin Domain Receptors (DDRs) constitute a unique set of receptor tyrosine kinases that signal in response to collagen. Consistent with this view128, we showed that ectopic expression of DDR1b or DDR2 in HT1080 cells elicited a potent growth inhibitory effect only when the cells were cultured on 2D or 3D COL1 matrices, in agreement with previous studies in melanoma48, breast cancer76,78, and lung cancer cells74,75.
- COL1A1 (Collagen alpha-1(I) chain) up-regulates [this protein] by binding.
  Evidence (PMID 9659900; Homo sapiens): We report that the collagens serve as ligands for the previously orphan family of discoidin domain-containing receptor-like tyrosine kinases.
- COL21A1 (Collagen alpha-1(XXI) chain) up-regulates the activity of [this protein] by binding.
  Evidence (PMID 17318226; Homo sapiens, HT-1080 cell): The Discoidin Domain Receptors (DDRs) constitute a unique set of receptor tyrosine kinases that signal in response to collagen. Consistent with this view128, we showed that ectopic expression of DDR1b or DDR2 in HT1080 cells elicited a potent growth inhibitory effect only when the cells were cultured on 2D or 3D COL1 matrices, in agreement with previous studies in melanoma48, breast cancer76,78, and lung cancer cells74,75.
- [this protein] ([this protein]) up-regulates the activity of [this protein] by phosphorylation at Tyr513 (LLLSNPAyRLLLATY).
  Evidence (PMID 9659899; Homo sapiens, HEK-293 cell, breast cancer cell line): The discoidin domain receptor tyrosine kinases are activated by collagen   Here, we present evidence that stimulating [this protein]- and DDR2-expressing cells with various types of collagen induces receptor autophosphorylation.

Regulated entity: DDR1
Identifier: Q08345
Protein name: Epithelial discoidin domain-containing receptor 1